MNXR159122: Lecithin-Cholesterol Acyltransferase, Formation of 1-Eicosatetraenoylglycerophosphocholine (Delta 8, 11, 14, 17)

Reaction: Cholesterol ester (from FULLR2) + 1-[(8Z,11Z,14Z,17Z)-icosatetraenoyl]-sn-glycero-3-phosphocholine = cholesterol + phosphatidylcholine(1+)
Not balanced or not checked.

The same reaction in each source database:
- BiGG LCAT34e (Lecithin-Cholesterol Acyltransferase, Formation of 1-Eicosatetraenoylglycerophosphocholine (Delta 8, 11, 14, 17)): Cholesterol ester (from FULLR2) + 1-Eicosatetraenoylglycerophosphocholine (Delta 8, 11, 14, 17), Sn1-Lpc (20:4) = Chsterol c + Phosphatidylcholine (homo sapiens)
